Malic enzyme tracers reveal hypoxia-induced switch in adipocyte NADPH pathway usage
Malic enzyme tracers reveal hypoxia-induced switch in adipocyte NADPH pathway usage. Ling Liu, et al. Nat Chem Biol. 2016 May;12(5):345-352. PMC4891982, Figure 4

(a,b) Production of malate M+4 and pyruvate M+3 from [U-13C]glutamine (12 h labeling) (a) and abundance of pyruvate M+3 relative to malate M+4 (b) in normoxic proliferating or differentiating (day 5) 3T3-L1 cells. (c) Associated production in differentiating 3T3-L1 adipocytes of M+3–labeled 3-phosphoglycerate (3PG), PEP, pyruvate (pyr) and lactate (lac). (d) Central carbon metabolic flux in differentiating 3T3-L1 adipocytes based on metabolic flux analysis informed by nutrient uptake, waste excretion and biomass production flux, as well as LC-MS analysis of intracellular metabolite labeling in cells fed [U-13C]glucose or [U-13C]glutamine. Shown are relative flux values (normalized to glucose uptake) from the best fit flux sets for a simplified network with ME1 only (blue), a network with inclusion of mitochondrial enzymes ME2 or ME3 (ME1/2/3, red) and constraint of the ME1 flux using 2H-labeling data (ME1(constrained)/2/3, purple numbers). Flux values <10% different from the ME1 only values are not shown. Inset, confidence intervals for malic enzyme and pyruvate carboxylase flux. For complete flux distributions and confidence intervals, see . GAP, glyceraldehyde-3-phosphate; glyc, glycerol; OAA, oxaloacetate; αKG, α-ketoglutarate; cit, citrate; Ac-CoA, acetyl-CoA. ***P < 0.001, t-test; data are mean ± s.d., n = 3 (a–c) independent culture dishes analyzed in parallel (similar results were obtained on three independent occasions).

Automatic matches of the figure's words to Homo sapiens gene names (unchecked): MAL, PC, CIT, ME3, ME2
